A KEGG ortholog group

[Pathways]
- Transcriptional misregulation in cancer (map05202)

[Diseases]
- T-cell acute lymphoblastic leukemia (H00002)

[Functional classification]
- KEGG Orthology (KO) > Brite Hierarchies > Protein families: genetic information processing > Transcription factors
- Transcription factors > Eukaryotic type > Helix-turn-helix > Homeo domain ANTP: NKL

This ortholog is T-cell leukemia homeobox protein 3.
KEGG ortholog K15607
Symbol: TLX3, HOX11L2

[Genes in model organisms]
- Homo sapiens (human): TLX3
- Mus musculus (house mouse): Tlx3
- Drosophila melanogaster (fruit fly): C15
- Rattus norvegicus (rat): Tlx3
- Danio rerio (zebrafish): tlx3a, tlx3b

[References]
- Su X et al. Transforming potential of the T-cell acute lymphoblastic leukemia-associated homeobox genes HOXA13, TLX1, and TLX3. Genes Chromosomes Cancer 45:846-55 (2006) doi:10.1002/gcc.20348
